Reduced, Prostaglandin F2alpha synthesis, ovary
Key event 672, AOP-Wiki

Level of organisation: Organ
Organ: female gonad
Component: process prostaglandin biosynthetic process (GO:0001516), object prostaglandin F2alpha (CHEBI:15553), action decreased
Upstream events: Inhibition, Cyclooxygenase activity
Downstream events: Reduced, Prostaglandin F2alpha concentration, plasma

Part of:
- Cyclooxygenase inhibition leading to reproductive dysfunction via inhibition of female spawning behavior (AOP 100, as key event)